# Tos-Arg-CH2Cl
KEGG compound C02087

Properties
- Formula: C13H21ClN4O2S
- Exact mass: 332.1074
- Mol weight: 332.8494

Cross-references
- PubChem: 5172
- ChEBI: 9639
- NIKKAJI: J2.735.484J
